Type: protein
Organism: Homo sapiens

Curated causal relations that act on it:
FOXO1 (Forkhead box protein O1) increases the expression of [this protein] by transcriptional regulation (indirect).
  Evidence (PMID 28270795; Homo sapiens, hypothalamus): Foxo1 (when activated) stimulates the transcription of AgRP and [this protein], but suppresses the transcription of POMC; thereby antagonizing the transcriptional action of STAT3 in these hypothalamic subpopulations.

LEPR (Leptin receptor) down-regulates the quantity of [this protein] (indirect).
  Evidence (PMID 27154742): Leptin binding inhibits the neuropeptide Y/agouti-related protein ([this protein]/AgRP) production and stimulates pro-opiomelanocortin (POMC) production

Regulated entity: NPY
Identifier: P01303
Protein name: Pro-neuropeptide Y